MFS transporter, AAHS family, vanillate permease
KEGG ortholog K26744
Symbol: vanK

Functional classification
KEGG Orthology (KO) > Brite Hierarchies > Protein families: signaling and cellular processes > Transporters
Transporters > Major facilitator superfamily (MFS) > Organic acid transporters > Aromatic acid:H+ symporter (AAHS) family

Genes in model organisms
Pseudomonas aeruginosa PAO1: PA4903

Cross-references
COG: COG2814
TC: 2.A.1.15.6 2.A.1.15.11

References
Chaudhry MT et al. Genome-wide investigation of aromatic acid transporters in Corynebacterium glutamicum. Microbiology (Reading) 153:857-865 (2007) doi:10.1099/mic.0.2006/002501-0
